Subunit: NR1H2
Organism: Homo sapiens

Complexes listed under this subunit:
1. NR1H2 x4 [PDB; PDB:1pq9, PDB:6s4n, PDB:6k9h, PDB:6k9g, PDB:3kfc, PDB:4rak, PDB:1pqc, PDB:6k9m]